Variant: DRD4 mutation
KEGG variant 1815v1, Homo sapiens
Type: Loss of function
Gene: DRD4  D(4) dopamine receptor

[Variations]
* mutations; OmimVar: 126452

[Networks]
* Neuroactive ligand signaling (nt06544)

[Diseases]
* Attention deficit hyperactivity disorder (ADHD) (H01895)

[References]
* D'Souza UM et al. Functional effects of a tandem duplication polymorphism in the 5'flanking region of the DRD4 gene. Biol Psychiatry 56:691-7 (2004) PMID:15522254
